Pathway figure: Neuronal KGB-1 JNK MAPK signaling regulates the dauer developmental decision in response to environmental stress in Caenorhabditis elegans
Paper: Neuronal KGB-1 JNK MAPK signaling regulates the dauer developmental decision in response to environmental stress in Caenorhabditis elegans. Deepshikha Dogra, et al. Genetics. 2022 Jan;220(1):iyab186. PMC8733477, F7
Text mining of the figure suggests these Caenorhabditis elegans genes: vhp-1, mlk-1, mek-1, kgb-1, daf-3, daf-7, daf-1, daf-4, daf-12, daf-9, daf-16, daf-2

Caption: Model figure depicting KGB-1 pathway functioning parallel to TGF-β and insulin signaling pathways in response to stress conditions of diminished food and elevated temperature to regulate dauer formation. Dashed line depicts tentative placement of KGB-1 pathway upstream of DAF-9. DA, dafachronic acids.
